Pathway figure: Mitophagy in Diabetic Kidney Disease
Paper: Mitophagy in Diabetic Kidney Disease. Xiaofeng Zhang, et al. Front Cell Dev Biol. 2021;9:778011. PMC8703169, F1
Possible Homo sapiens genes, matched automatically to the figure's text: UBR2, UBR1, UBR4, PARL, VCP
Possible Mus musculus genes, matched automatically to the figure's text: Ubr2, Ubr1, Ubr4, Parl, Vcp

Caption: Degradation pathway of PINK1 in normal mitochondria. In normal mitochondria, PINK1 is imported into mitochondria utilizing the translocase complex of the outer membrane (TOM) and the translocase (TIM) of the inner membrane. In the inner mitochondrial membrane (IMM), ① is followed by proteolytic cleavage of full-length PINK1 by mitochondrial processing peptidase (MPP) processing and the intermembrane serine protease progerin-associated rhomboid protein (PARL), which cleaves full-length PINK1 into a 52 kDa fragment that is subsequently degraded by proteasomes via the conventional N-terminal pathway. ② It is also thought to be degraded at the mitochondrial–endoplasmic reticulum (ER) interface.
